SMb21598 regulon
Sinorhizobium meliloti 1021, RegPrecise 3

Biological process: Sugar utilization
Regulator family: LacI
Regulator locus tag: SMb21598
Regulog: SMb21598 - Rhizobiales
Regulator type: Transcription factor
Size: 7 genes in 2 operons
Method: comparative genomics reconstruction; positions are relative to the first gene's start codon

Regulated operons:
Operon SMb21598
  Site: CACCGTAAACGTTTACGGAA at -195 (score 6.7)
  SMb21598: Transcriptional regulator for sugar utilization, LacI family
Operon COG0673-COG1082-SMb21595-SMb21594-SMb21593-SMb21592
  Site: TTCCGTAAACGTTTACGGTG at -58 (score 6.6)
  COG0673 (SMb21597): Predicted dehydrogenases and related proteins
  COG1082 (SMb21596): Sugar phosphate isomerases/epimerases
  SMb21595: Sugar ABC transporter, periplasmic sugar-binding protein
  SMb21594: Sugar ABC transporter, membrane spanning protein
  SMb21593: Sugar ABC transporter, inner membrane protein
  SMb21592: Sugar ABC transporter, ATP-binding protein
